RHEA:81831: dAMP + chloride + 2-oxoglutarate + O2 + H(+) = 2'-Cl-dAMP + succinate + CO2 + H2O

Left side:
- dAMP [2'-deoxyadenosine 5'-monophosphate(2−)]: CHEBI:58245; formula C10H12N5O6P, charge -2; SMILES Nc1ncnc2c1ncn2[C@H]1C[C@H](O)[C@@H](COP(=O)([O-])[O-])O1
- chloride: CHEBI:17996; formula Cl, charge -1; SMILES [Cl-]
- 2-oxoglutarate [2-oxoglutarate(2−)]: CHEBI:16810; formula C5H4O5, charge -2; SMILES O=C([O-])CCC(=O)C(=O)[O-]
- O2 [dioxygen]: CHEBI:15379; formula O2, charge 0; SMILES O=O
- H(+) [hydron]: CHEBI:15378; formula H, charge 1; SMILES [H+]
Right side:
- 2'-Cl-dAMP [2'-chloro-deoxyadenosine 5'-monophosphate(2−)]: CHEBI:231721; formula C10H11ClN5O6P, charge -2; SMILES Nc1ncnc2c1ncn2[C@@H]1O[C@H](COP(=O)([O-])[O-])[C@@H](O)[C@H]1Cl
- succinate [succinate(2−)]: CHEBI:30031; formula C4H4O4, charge -2; SMILES O=C([O-])CCC(=O)[O-]
- CO2 [carbon dioxide]: CHEBI:16526; formula CO2, charge 0; SMILES O=C=O
- H2O [water]: CHEBI:15377; formula H2O, charge 0; SMILES O
Reaction SMILES (left to right): NC1=NC=NC2=C1N=CN2[C@H]1C[C@H](O)[C@@H](COP(=O)([O-])[O-])O1.[Cl-].O=C([O-])CCC(=O)C(=O)[O-].O=O.[H+]>>NC1=NC=NC2=C1N=CN2[C@@H]1O[C@H](COP(=O)([O-])[O-])[C@@H](O)[C@H]1Cl.O=C([O-])CCC(=O)[O-].O=C=O.[H]O[H]
Status: approved, chemically balanced.

Literature: PMID:38898020
